Organism: Burkholderia cepacia AMMD
Source: RegPrecise 3
Regulator type: RNA regulatory element
Size: 1 genes in 1 operons
Method: comparative genomics reconstruction; positions are relative to the first gene's start codon

Regulated operons:
- ykkC. Element: CGCCCGGGGACGACC... at -68 (score 45). Genes: ykkC (Bamb_2320): Quaternary ammonium compound-resistance protein sugE.

Regulon: mini-ykkC regulon
Biological process: Multidrug resistance
Regulator family: RF01068
Regulog: mini-ykkC - Burkholderia
